Efavirenz
KEGG compound C08088

[Properties]
Formula: C14H9ClF3NO2
Exact mass: 315.0274
Mol weight: 315.67

[Comment]
Same as: D00896

[Cross-references]
CAS: 154598-52-4
PubChem: 10288
ChEBI: 119486
PDB-CCD: EFZ[PDBj]
NIKKAJI: J727.577C
